L-aspartate biosynthesis

Organism: Arabidopsis thaliana
Source: AraCyc 15.0

Identifier: ASPARTATESYN-PWY
Synonyms: L-aspartate biosynthesis and degradation
Pathway class: L-aspartate Biosynthesis
Part of: superpathway of L-isoleucine biosynthesis I; superpathway of L-threonine biosynthesis; superpathway of aspartate and asparagine biosynthesis
Evidence: experimental
References: PMID 12068109, 16623902, 9611168

Summary:
In addition to be a building block for protein synthesis, aspartate, along with glutamate, glutamine, and asparagine are used to transport nitrogen through out the plant, and they represent 70% total free amino acids in Arabidopsis. Nitrogen is first assimilated from the soil into glutamine and glutamate via glutamine synthetase and glutamate synthase, and later into aspartate and asparagine via aspartate aminotransferase and asparagine synthetase. 

There are six genes in Arabidopsis that encode aspartate aminotransferase, two for the cytosolic isoform (ASP2 and ASP4), two (ASP5 and AtAAT) for the chloroplast, one (ASP1) for mitochondrial, and one (ASP3) for peroxisomal. ASP2 encodes the major cytosolic isoform. It is responsible for synthesizing the bulk of aspartate in the light, which supplies the precursor for asparagine synthesis in the dark[PMID 12068109]. The chloroplast, mitochondrial and peroxisomal isoforms, along with malate dehydrogenase, are predicted to be involved in shuttling reducing powers (NADH) between subcellular compartments via the malate-aspartate shuttle[PMID 16623902].

Reactions in order:
1. oxaloacetate + L-glutamate <=> L-aspartate + 2-oxoglutarate (EC 2.6.1.1; ASPAMINOTRANS-RXN)
   enzyme: aspartate transaminase, encoded by ACS10 (AT1G62960.1), ACS12 (AT5G51690.1); evidence: experimental, PMID 12968022
   enzyme: aspartate transaminase, encoded by ASP2 (AT5G19550.1); Km L-aspartate 1380 µM, 2-oxoglutarate 100 µM, L-glutamate 12800 µM, oxaloacetate 27 µM; located in cytosol; evidence: experimental, PMID 9535706. Note: Recombinant proteins of ASP1, ASP2 and ASP5 have been purified and characterized for biochemical properties. They share similar kinetic parameters.   Aspartate aminotransferase catalyzes a reversible reaction. For all three isoenzymes, the ratio of the maximal velocity of glutamate formation to aspartate formation is less than one.
   enzyme: aspartate transaminase, encoded by AT2G22250.2; located in plastid; evidence: computational
   enzyme: aspartate transaminase, encoded by ASP1 (AT2G30970.1); Km L-aspartate 3000 µM, 2-oxoglutarate 260 µM, L-glutamate 8150 µM, oxaloacetate 38 µM; located in mitochondrion; evidence: experimental, PMID 9535706. Note: Recombinant proteins of ASP1, ASP2 and ASP5 have been purified and characterized for biochemical properties. They share similar kinetic parameters.   Aspartate aminotransferase catalyzes a reversible reaction. For all three isoenzymes, the ratio of the maximal velocity of glutamate formation to aspartate formation is less than one.
   enzyme: aspartate transaminase, encoded by AT1G62800.2; evidence: computational, experimental, PMID 15465053
   enzyme: aspartate transaminase, encoded by ASP3 (AT5G11520.1); evidence: computational
   enzyme: aspartate transaminase, encoded by ASP5 (AT4G31990.3); Km oxaloacetate 20 µM, L-glutamate 11600 µM, 2-oxoglutarate 90 µM, L-aspartate 2850 µM; located in plastid; evidence: experimental, PMID 9535706. Note: Recombinant proteins of ASP1, ASP2 and ASP5 have been purified and characterized for biochemical properties. They share similar kinetic parameters.   Aspartate aminotransferase catalyzes a reversible reaction. For all three isoenzymes, the ratio of the maximal velocity of glutamate formation to aspartate formation is less than one.

Genes (8): ACS10, ASP2, AAT, ASP1, ASP4, ASP3, ASP5, ACS12
